# Acyl-protein thioesterase 1 (LYPLA1, UniProt O75608)

Organism: Homo sapiens
EC: 3.1.2.-

## Function
Hydrolyzes fatty acids from S-acylated cysteine residues in proteins such as trimeric G alpha proteins or HRAS. Has depalmitoylating activity and also low lysophospholipase activity.

## Reactions catalysed
LysoPC(16:0/0:0) => CDP-Choline
LysoPE(16:0/0:0) => Glycerylphosphorylethanolamine